MNXR195957: aklaviketone lyase (ring-opening)

Reaction: methyl aklanonate (MNXM1370808) = aklaviketone (MNXM7037)
Mass and charge balanced.
Compounds:
- methyl aklanonate (MNXM1370808; chebi:77988), C22H17O8, charge -1, SMILES CCC(=O)CC(=O)C1=C(CC(=O)OC)C=C2C(=O)C3=C(C(=O)C2=C1O)C([O-])=CC=C3
- aklaviketone (MNXM7037; chebi:77994), C22H17O8, charge -1, SMILES CC[C@@]1(O)CC(=O)C2=C(C=C3C(=O)C4=C(C(=O)C3=C2[O-])C(O)=CC=C4)[C@H]1C(=O)OC
EC numbers: 5.5.1.23 (aklanonic acid methyl ester cyclase)

The same reaction in each source database:
- KEGG R06681 (aklaviketone lyase (ring-opening); methyl aklanonate cyclase): Methyl aklanonate <=> Aklaviketone
- MetaCyc RXN-14844: aklaviketone <= methyl aklanonate
- Rhea 37879: methyl aklanonate = aklaviketone
